RHEA:14009: chrysanthemyl diphosphate synthase

Enzyme classification: EC 2.5.1.67, chrysanthemyl diphosphate synthase
Equation: 2 dimethylallyl diphosphate = (R,R)-chrysanthemyl diphosphate + diphosphate
Left side:
- 2 x dimethylallyl diphosphate [prenyl diphosphate(3−)]: CHEBI:57623; formula C5H9O7P2, charge -3; SMILES CC(C)=CCOP(=O)([O-])OP(=O)([O-])[O-]
Right side:
- (R,R)-chrysanthemyl diphosphate [(R,R)-chrysanthemyl diphosphate(3−)]: CHEBI:58819; formula C10H17O7P2, charge -3; SMILES CC(C)=C[C@@H]1[C@@H](COP(=O)([O-])OP(=O)([O-])[O-])C1(C)C
- diphosphate [diphosphate(3−)]: CHEBI:33019; formula HO7P2, charge -3; SMILES O=P([O-])([O-])OP(=O)([O-])O
Reaction SMILES (left to right): CC(C)=CCOP(=O)([O-])OP(=O)([O-])[O-].CC(C)=CCOP(=O)([O-])OP(=O)([O-])[O-]>>CC(C)=C[C@@H]1[C@@H](COP(=O)([O-])OP(=O)([O-])[O-])C1(C)C.O=P([O-])([O-])OP(=O)([O-])O
Status: approved, chemically balanced.
Gene Ontology function: GO:0033849 chrysanthemyl diphosphate synthase activity
Cross-references: MetaCyc 2.5.1.67-RXN; KEGG R08948

Enzymes curated in Swiss-Prot (2 proteins, 2 organisms):
- Tanacetum cinerariifolium (Dalmatian daisy) (Chrysanthemum cinerariifolium): CDS, Bifunctional chrysanthemol synthase, chloroplastic (P0C565; physiological direction left-to-right; experimental; PMID:11287653, PMID:25378387)
- Artemisia spiciformis (Snowfield sagebrush) (Artemisia tridentata spiciformis): FDS-5, Monoterpene synthase FDS-5, chloroplastic (Q7XYS8)

Literature: PMID:12782626, PMID:12783539, PMID:25378387, PMID:11287653
